Spatial and temporal aspects of Wnt signaling and planar cell polarity during vertebrate embryonic development
Spatial and temporal aspects of Wnt signaling and planar cell polarity during vertebrate embryonic development. Sergei Y. Sokol. Semin Cell Dev Biol. ;42:78-85. PMC4562884, F1

The canonical Wnt/β-catenin pathway antagonizes the β-catenin destruction complex, consisting of Axin, GSK3 and APC to promote target gene transcription. By contrast, the Wnt/PCP pathway is thought to involve Frizzled/Dishevelled signaling to locally activate RhoA, ROCK and Myosin II and, at the same time, precludes the recruitment of Vangl2/Prickle to the same membrane subdomain. Roles of the vertebrate PCP proteins Fuzzy, Inturned and Diversin in PCP are unclear. Besides the mutually antagonistic interactions inside the cell, PCP is coordinated by the positive feedback between the Frizzled/Dishevelled complex and the Vangl2/Prickle complex across the cell junction. Two neighboring epithelial cells are shown.

Possible Homo sapiens genes, matched automatically to the figure's text: ROR2, LRP6, LRP5, VANGL2, APC, RHO
